Caption: Ingenuity Pathway Analysis (IPA) demonstrates the relationship between the substance P (SP)/neurokinin 1 receptor (NK1R) axis and transforming growth factor (TGF)-β1/miR-31/NF-κB signaling. The SP/NK1R axis and TGF-β1/miR-31/NF-κB signaling was generated with Qiagen IPA with permission to reproduce from Qiagen Silicon Valley. FN1, fibronectin-1; TNF-α, tumor necrosis factor-α.
Paper: Knockout of the Tachykinin Receptor 1 in the Mdr2−/− (Abcb4−/−) Mouse Model of Primary Sclerosing Cholangitis Reduces Biliary Damage and Liver Fibrosis. Ludovica Ceci, et al. Am J Pathol. 2020 Nov;190(11):2251-2266. PMC7592721, F9
Pathway figure: Knockout of the Tachykinin Receptor 1 in the Mdr2−/− (Abcb4−/−) Mouse Model of Primary Sclerosing Cholangitis Reduces Biliary Damage and Liver Fibrosis
